Organism: Coprinopsis cinerea (strain Okayama-7 / 130 / ATCC MYA-4618 / FGSC 9003) (Inky cap fungus) (Hormographiella aspergillata)

Sub-pathway: chorismate from D-erythrose 4-phosphate and phosphoenolpyruvate
Step 2 of 7: Pentafunctional AROM polypeptide, gene CC1G_09809, UniProt A8NMB4, EC 4.2.3.4, 2.5.1.19, 2.7.1.71, 4.2.1.10, 1.1.1.25
  7-phospho-2-dehydro-3-deoxy-D-arabino-heptonate = 3-dehydroquinate + phosphate [RHEA:21968]
  3-dehydroquinate = 3-dehydroshikimate + H2O [RHEA:21096]
  shikimate + NADP(+) = 3-dehydroshikimate + NADPH + H(+) [RHEA:17737]
  shikimate + ATP = 3-phosphoshikimate + ADP + H(+) [RHEA:13121]
  3-phosphoshikimate + phosphoenolpyruvate = 5-O-(1-carboxyvinyl)-3-phosphoshikimate + phosphate [RHEA:21256]
  Cofactors: Zn(2+)
  Location: Cytoplasm
  Function: The AROM polypeptide catalyzes 5 consecutive enzymatic reactions in prechorismate polyaromatic amino acid biosynthesis.
  Evidence for the pathway: by sequence model
Step 3 of 7: Pentafunctional AROM polypeptide, gene CC1G_09809, UniProt A8NMB4, EC 4.2.3.4, 2.5.1.19, 2.7.1.71, 4.2.1.10, 1.1.1.25
  7-phospho-2-dehydro-3-deoxy-D-arabino-heptonate = 3-dehydroquinate + phosphate [RHEA:21968]
  3-dehydroquinate = 3-dehydroshikimate + H2O [RHEA:21096]
  shikimate + NADP(+) = 3-dehydroshikimate + NADPH + H(+) [RHEA:17737]
  shikimate + ATP = 3-phosphoshikimate + ADP + H(+) [RHEA:13121]
  3-phosphoshikimate + phosphoenolpyruvate = 5-O-(1-carboxyvinyl)-3-phosphoshikimate + phosphate [RHEA:21256]
  Cofactors: Zn(2+)
  Location: Cytoplasm
  Evidence for the pathway: by sequence model
Step 4 of 7: Pentafunctional AROM polypeptide, gene CC1G_09809, UniProt A8NMB4, EC 4.2.3.4, 2.5.1.19, 2.7.1.71, 4.2.1.10, 1.1.1.25
  7-phospho-2-dehydro-3-deoxy-D-arabino-heptonate = 3-dehydroquinate + phosphate [RHEA:21968]
  3-dehydroquinate = 3-dehydroshikimate + H2O [RHEA:21096]
  shikimate + NADP(+) = 3-dehydroshikimate + NADPH + H(+) [RHEA:17737]
  shikimate + ATP = 3-phosphoshikimate + ADP + H(+) [RHEA:13121]
  3-phosphoshikimate + phosphoenolpyruvate = 5-O-(1-carboxyvinyl)-3-phosphoshikimate + phosphate [RHEA:21256]
  Cofactors: Zn(2+)
  Location: Cytoplasm
  Function: The AROM polypeptide catalyzes 5 consecutive enzymatic reactions in prechorismate polyaromatic amino acid biosynthesis.
  Evidence for the pathway: by sequence model
Step 5 of 7: Pentafunctional AROM polypeptide, gene CC1G_09809, UniProt A8NMB4, EC 4.2.3.4, 2.5.1.19, 2.7.1.71, 4.2.1.10, 1.1.1.25
  7-phospho-2-dehydro-3-deoxy-D-arabino-heptonate = 3-dehydroquinate + phosphate [RHEA:21968]
  3-dehydroquinate = 3-dehydroshikimate + H2O [RHEA:21096]
  shikimate + NADP(+) = 3-dehydroshikimate + NADPH + H(+) [RHEA:17737]
  shikimate + ATP = 3-phosphoshikimate + ADP + H(+) [RHEA:13121]
  3-phosphoshikimate + phosphoenolpyruvate = 5-O-(1-carboxyvinyl)-3-phosphoshikimate + phosphate [RHEA:21256]
  Cofactors: Zn(2+)
  Location: Cytoplasm
  Function: The AROM polypeptide catalyzes 5 consecutive enzymatic reactions in prechorismate polyaromatic amino acid biosynthesis.
  Evidence for the pathway: by sequence model
Step 6 of 7: Pentafunctional AROM polypeptide, gene CC1G_09809, UniProt A8NMB4, EC 4.2.3.4, 2.5.1.19, 2.7.1.71, 4.2.1.10, 1.1.1.25
  7-phospho-2-dehydro-3-deoxy-D-arabino-heptonate = 3-dehydroquinate + phosphate [RHEA:21968]
  3-dehydroquinate = 3-dehydroshikimate + H2O [RHEA:21096]
  shikimate + NADP(+) = 3-dehydroshikimate + NADPH + H(+) [RHEA:17737]
  shikimate + ATP = 3-phosphoshikimate + ADP + H(+) [RHEA:13121]
  3-phosphoshikimate + phosphoenolpyruvate = 5-O-(1-carboxyvinyl)-3-phosphoshikimate + phosphate [RHEA:21256]
  Cofactors: Zn(2+)
  Location: Cytoplasm
  Function: The AROM polypeptide catalyzes 5 consecutive enzymatic reactions in prechorismate polyaromatic amino acid biosynthesis.
  Evidence for the pathway: by sequence model

Pathway: chorismate biosynthesis (metabolic intermediate biosynthesis) in Coprinopsis cinerea (strain Okayama-7 / 130 / ATCC MYA-4618 / FGSC 9003) (Inky cap fungus) (Hormographiella aspergillata).
